Reaction: methanol + 2-Ethylidene-1,5-dimethyl-3,3-diphenylpyrrolidine = 6-(dimethylamino)-4,4-diphenylheptan-3-one
Mass and charge balanced.
Compounds:
- methanol (MNXM729799; chebi:17790), CH4O, charge 0, SMILES [H]OC([H])([H])[H]
- 2-Ethylidene-1,5-dimethyl-3,3-diphenylpyrrolidine (MNXM741782; sabiorkM:21361), C20H23N, charge 0, SMILES CC=C1N(C)C(C)CC1(C1=CC=CC=C1)C1=CC=CC=C1
- 6-(dimethylamino)-4,4-diphenylheptan-3-one (MNXM93583; chebi:167309), C21H27NO, charge 0, SMILES CCC(=O)C(CC(C)N(C)C)(C1=CC=CC=C1)C1=CC=CC=C1

The same reaction in each source database:
- SABIO-RK: Methadone = Methanol + 2-Ethylidene-1,5-dimethyl-3,3-diphenylpyrrolidine

Names: unspecific monooxygenase
EC numbers: 1.14.14.1 (unspecific monooxygenase)
Source identifiers: SABIO-RK 7286
MetaNetX MNXR133351
